A KEGG ortholog group

Pathways
  Ribosome (map03010)
  Coronavirus disease - COVID-19 (map05171)

Functional classification
  KEGG Orthology (KO) > Brite Hierarchies > Protein families: genetic information processing > Ribosome
  Ribosome > Ribosomal proteins > Eukaryotes > Large subunit
  Ribosomal proteins [br01610.html] > Ribosomal proteins in prokaryotes and eukaryotes

This ortholog is large subunit ribosomal protein L10Ae.
KEGG ortholog K02865
Symbol: RP-L10Ae, RPL10A

Genes in model organisms
  Homo sapiens (human): RPL10A
  Mus musculus (house mouse): Rpl10a
  Drosophila melanogaster (fruit fly): RpL10Aa, RpL10Ab
  Caenorhabditis elegans (nematode): rpl-1
  Saccharomyces cerevisiae (budding yeast): RPL1B, RPL1A
  Arabidopsis thaliana (thale cress): AT1G08360, PGY1, AT5G22440
  Rattus norvegicus (rat): 103690888, 120093186, Rpl10a-ps1, Rpl10al2, Rpl10al1, Rpl10al3, Rpl10a
  Danio rerio (zebrafish): rpl10a
  Schizosaccharomyces pombe (fission yeast): rpl101, rpl102
  Oryza sativa japonica (Japanese rice): 4325065, 4329171, OsJ_28271, 9268245

Cross-references
  COG: COG0081
  GO: 0022625

References
  Fisicaro N et al. Identification of genes downregulated in the thymus by cyclosporin-A: preliminary characterization of clone CSA-19. Mol Immunol 32:565-72 (1995) PMID:7609734
